Pathway figure: Divergent EGFR/MAPK-Mediated Immune Responses to Clinical Candida Pathogens in Vulvovaginal Candidiasis
Paper: Divergent EGFR/MAPK-Mediated Immune Responses to Clinical Candida Pathogens in Vulvovaginal Candidiasis. Jingyun Zhang, et al. Front Immunol. 2022;13:894069. PMC9204526, F7

Caption: Activation of the EGFR-MAPK signaling pathway in vaginal epithelial cells by Candida pathogens. C. albicans infection on vaginal epithelial cells manifests by a modest yeast-to-hyphal transition within the first 2 hours, when the EGFR-ERK1/2 signaling pathway (small red arrow) is moderately activated. At a later stage of stimulation (4 to 10 hours), after the formation of a greater number of hyphae, the EGFR-p38 signaling pathway (thick red arrow) is strongly activated. Activated EGFR-p38 and-ERK1/2 signaling pathways lead to an increased phosphorylation of c-Fos and p65 and an increased secretion of cytokines (IL-1, IL-6, G-CSF, GM-CSF, CCL20). In particular, the EGFR-p38 signaling pathway also moderates epithelial damage induced by C. albicans. While non-albicans Candida (NAC) spp. infections of vaginal epithelial cells rarely produce hyphae, they activate a strong phosphorylation of ERK1/2, c-fos and p65 and a subsequent secretion of cytokines. Although not strongly activated, the p38 pathway still has some effect in the moderation of epithelial damage.
